(11Z,14Z,17Z,20Z,23Z)-hexacosapentaenoyl-CoA (cpd40395) in ModelSEED biochemistry

formula C47H72N7O17P3S, charge -4; SMILES CC/C=C\C/C=C\C/C=C\C/C=C\C/C=C\CCCCCCCCCC(=O)SCCNC(=O)CCNC(=O)[C@H](O)C(C)(C)COP(=O)([O-])OP(=O)([O-])OC[C@H]1O[C@@H](n2cnc3c(N)ncnc32)[C@H](O)[C@@H]1OP(=O)([O-])[O-]; InChIKey UFOLUPGZIVIRNI-NXZKYKDTSA-J

Synonyms: (11Z,14Z,17Z,20Z,23Z)-hexacosapentaenoyl-coenzyme A(4-); 11cis,14cis,17cis,20cis,23cis-hexacosapentaenoyl-CoA(4-); 3'-phosphonatoadenosine 5'-{3-[(3R)-4-({3-[(2-{[(11Z,14Z,17Z,20Z,23Z)-hexacosa-11,14,17,20,23-pentaenoyl]sulfanyl}ethyl)amino]-3-oxopropyl}amino)-3-hydroxy-2,2-dimethyl-4-oxobutyl] diphosphate}; C26:5(omega-3)-CoA(4-); C26:5(omega-3)-coenzyme A(4-)

ChEBI 74229

Formed in:
- NADPH + H+ + (2E,11Z,14Z,17Z,20Z,23Z)-hexacosahexaenoyl-CoA => NADP + (11Z,14Z,17Z,20Z,23Z)-hexacosapentaenoyl-CoA (rxn50993)
Consumed in:
- H+ + Malonyl-CoA + (11Z,14Z,17Z,20Z,23Z)-hexacosapentaenoyl-CoA <=> CoA + CO2 + 3-oxo-(13Z,16Z,19Z,22Z,25Z)-octacosapentaenoyl-CoA (rxn50549)